5'-benzoylphosphoadenosine benzoylhydrolase
KEGG reaction R01423

Equation
5'-Benzoylphosphoadenosine + H2O <=> AMP + Benzoate

Compounds
  H2O (C00001, H2O)
  AMP (C00020, C10H14N5O7P)
  Benzoate (C00180, C7H6O2)
  5'-Benzoylphosphoadenosine (C06433, C17H18N5O8P)

Substrate-product pairs
  Benzoate / 5'-Benzoylphosphoadenosine (RC00043)
  AMP / 5'-Benzoylphosphoadenosine (RC00070)

Pathways
  Purine metabolism (map00230)

Enzymes
  5'-acylphosphoadenosine hydrolase (EC 3.6.1.20)
